Possible Homo sapiens genes, matched automatically to the figure's text: HDAC3, TBR1, STAT3, GPS2, TBL1XR1, TBL1X, NR4A2, TF, FOXO3, MECP2, PC

Caption: a | Histone deacetylase 3 (HDAC3) controls brain development through maintenance of T-box brain 1 (Tbr1) gene expression or preservation of the Tbr1+ progenitor cell population. Loss of HDAC3 leads to impaired differentiation and migration of neural progenitor cells (NPCs), resulting in severe brain cytoarchitectural defects. b | HDAC3 controls glial cell fate. HDAC3 inhibits intermediate primitive oligodendrocyte progenitor cells (OPCs) and OPCs from undergoing astrogliogenesis, thereby promoting the formation of oligodendrocytes. HDAC3 inhibition of astroglial differentiation occurs through deacetylation and inhibition of signal transducer and activator of transcription 3 (STAT3), and by interaction with the histone acetyltransferase p300 to activate oligodendrocyte gene enhancers,. Loss of HDAC3 decreases oligodendrocyte numbers and increases astrocyte numbers,. c | In the hippocampus, HDAC3 represses nuclear receptor subfamily 4, group A, member 2 (Nr4a2) gene, which is important for the formation of long-term memory and object recognition. HDAC3 also regulates the Nr4a2 gene in the nucleus accumbens, where HDAC3 binding at enhancers is attenuated by cocaine use, which may facilitate long-term memories associated with drug abuse and reinforce future use. d | HDAC3 is recruited to specific sites of methylated DNA by the nuclear receptor co-repressor 1 (NCoR) and silencing mediator of retinoic acid and thyroid hormone receptor (SMRT) complexes through their interaction with methyl-CpG-binding protein 2 (MECP2), which is implicated in Rett syndrome,. There, HDAC3 deacetylates and activates the transcription factor forkhead box protein O3 (FOXO3) to promote neuronal gene expression. Ac, acetyl group; GPS2, G protein pathway suppressor 2; H3K27ac, acetylated histone H3 lysine 27; H3K9ac, acetylated histone H3 lysine 9; NR, nuclear receptor; TBL1X, transducin β-like 1, X-linked; TBL1XR1, TBL1-related protein 1; TF, transcription factor.
Paper: Integrative regulation of physiology by histone deacetylase 3. Matthew J. Emmett, et al. Nat Rev Mol Cell Biol. 2019 Feb;20(2):102-115. PMC6347506, F5
Pathway figure: Integrative regulation of physiology by histone deacetylase 3
